SH3PXD2A: pathway-derived functional interactions
Reactome functional interaction network. Organism: Homo sapiens.

SH3PXD2A is functionally linked, without direction, to [same complex, shared input] ADAM12, ADAM15, ADAM19.